Aberrant MicroRNAomics in Pulmonary Complications: Implications in Lung Health and Diseases
Aberrant MicroRNAomics in Pulmonary Complications: Implications in Lung Health and Diseases. Rajib Kumar Dutta, et al. Mol Ther Nucleic Acids. 2019 Dec 6;18:413-431. PMC6831837, F1

Mechanism of MicroRNA Processing and Their Inhibitory MechanismThe microRNA (miRNA) processing pathway begins with transcription of their genes with the help of RNA polymerase II (Pol II) or polymerase III (Pol III) to produce pri-miRNAs in the nucleus. Then a microprocessor complex, composed of RNA-binding protein DGCR8 and type III RNase Drosha, cleaves pri-miRNA into a ∼85-nt stem-loop structure called pre-miRNA. The exportin 5-RAN/GTP complex mediates the transport of pre-miRNA from the nucleus into the cytoplasm. The RNase DICER in complex with double-stranded RNA-binding protein TRBP cleaves the pre-miRNA hairpin to a ∼20- to 22-nt miRNA/miRNA duplex. After the duplex is unwound, the functional strand of the mature miRNA (the guide strand) is loaded into the miRISC-containing DICER1, TRBP, and Argonaute (AGO) proteins. This miRISC silences/inhibits the target mRNAs expression/function through mRNA cleavage, translational repression, or deadenylation. The passenger strand of the miRNA is degraded. AGO, Argonaute proteins; DGCR8, DiGeorge syndrome critical region gene 8; m7G cap, 7-methylguanosine; miRISC, miRNA-induced silencing complex; miRNA, microRNA; pre-miRNA, miRNA precursor; pri-miRNA, primary miRNA; RAN-GTP, Ras-related nuclear protein coupled with guanosine-5′-triphosphate; TRBP, transactivating response RNA-binding protein.
